Pathway figure: MapMaker and PathTracer for tracking carbon in genome-scale metabolic models
Paper: MapMaker and PathTracer for tracking carbon in genome-scale metabolic models. Christopher J. Tervo, et al. Biotechnol J. ;11(5):648-661. PMC4921238, F5
Possible Homo sapiens genes, matched automatically to the figure's text: ATP8A2, WDTC1, APRT, MFAP1, DECR1, ALDH1L1

Caption: (A) An overview of the oxaloacetate (OAA) cycles and glycine recycling paths (along with their overall reactions) that when combined allow conversion of two molecules of CO2 into acetyl-CoA. (B). Detailed steps in the OAA cycles and glycine recycling pathway. Abbreviations of tetrahydrofolate derived metabolites (10fthf, methf, mlthf) are consistent with those used in iJO1366.
